Regulator: FGF11 (fibroblast growth factor 11)
Species: Homo sapiens
Database: CollecTRI2
Regulator class: candidate transcription cofactor
Content: signed links from curated resources and from text mining of abstracts (ExTRI2); counts in brackets are statements of an increase or a decrease

Activated targets (1):
- NPY (neuropeptide Y): ExTRI2; PMID 36064426

Repressed targets (1):
- TH (tyrosine hydroxylase): ExTRI2; PMID 36064426
